Reaction: prephytoene diphosphate + diphosphate = 3 H(+) + 2 (2E,6E,10E)-geranylgeranyl diphosphate
Mass and charge balanced.

The same reaction in each source database:
- SABIO-RK: 2 Geranylgeranyl diphosphate = H+ + Diphosphate + Prephytoene diphosphate

Names: 15-cis-phytoene synthase
EC numbers: 2.5.1.32 (15-cis-phytoene synthase)
Source identifiers: SABIO-RK 2081
MetaNetX MNXR146008
